Reaction: ATP + L-Glutamate + (6R)-5,10-Methylene-5,6,7,8-tetrahydropteroyl-diglutamate <-> ADP + Phosphate + (6R)-5,10-Methylene-5,6,7,8-tetrahydropteroyl-triglutamate (SABIO-RK)

Lactobacillus casei: tetrahydrofolate synthase (EC 6.3.2.17).
  (6R)-5,10-Methylene-5,6,7,8-tetrahydropteroyl-diglutamate + ATP + L-Glutamate => Phosphate + (6R)-5,10-Methylene-5,6,7,8-tetrahydropteroyl-triglutamate + ADP; rate law Substrate inhibition; pH 9.75, 37 °C; concentration(L-Glutamate) 0.005 M, concentration(ATP) 0.005 M, Ki((6R)-5,10-Methylene-5,6,7,8-tetrahydropteroyl-diglutamate) 1.5e-05 M
  ATP + (6R)-5,10-Methylene-5,6,7,8-tetrahydropteroyl-diglutamate + L-Glutamate => ADP + (6R)-5,10-Methylene-5,6,7,8-tetrahydropteroyl-triglutamate + Phosphate; rate law Competitive inhibition; pH 9.75, 37 °C; concentration(ATP) 0 to 0.005 M, concentration((6R)-5,10-Methylene-5,6,7,8-tetrahydropteroyl-diglutamate) 1e-06 M, Ki(beta,gamma-Methylene ATP) 0.000597 M, concentration(L-Glutamate) 0.005 M
Lactobacillus casei: tetrahydrofolate synthase (EC 6.3.2.17), fpgS (P15925). Source: Purification and properties of Lactobacillus casei folylpoly-gamma-glutamate synthetase (PMID 6138353).
  ATP + L-Glutamate + (6R)-5,10-Methylene-5,6,7,8-tetrahydropteroyl-diglutamate => Phosphate + (6R)-5,10-Methylene-5,6,7,8-tetrahydropteroyl-triglutamate + ADP; rate law Michaelis-Menten; pH 9.75, 37 °C; concentration(ATP) 0 to 0.005 M, concentration((6R)-5,10-Methylene-5,6,7,8-tetrahydropteroyl-diglutamate) 2e-06 to 5e-05 M, concentration(L-Glutamate) 8e-05 to 0.002 M, Vmax 1.803e-05 mol s^-1 g^-1, Km(ATP) 0.0056 M
  (6R)-5,10-Methylene-5,6,7,8-tetrahydropteroyl-diglutamate + L-Glutamate + ATP => Phosphate + (6R)-5,10-Methylene-5,6,7,8-tetrahydropteroyl-triglutamate + ADP; rate law Michaelis-Menten; pH 9.75, 37 °C; concentration(ATP) 0.0004 to 0.008 M, concentration(L-Glutamate) 4e-05 to 0.0008 M, concentration((6R)-5,10-Methylene-5,6,7,8-tetrahydropteroyl-diglutamate) 0 to 1e-06 M, Vmax 1.875e-05 mol s^-1 g^-1, Km((6R)-5,10-Methylene-5,6,7,8-tetrahydropteroyl-diglutamate) 2.3e-06 M
  (6R)-5,10-Methylene-5,6,7,8-tetrahydropteroyl-diglutamate + ATP + L-Glutamate => Phosphate + ADP + (6R)-5,10-Methylene-5,6,7,8-tetrahydropteroyl-triglutamate; rate law Michaelis-Menten; pH 9.75, 37 °C; concentration((6R)-5,10-Methylene-5,6,7,8-tetrahydropteroyl-diglutamate) 1e-06 to 1e-05 M, concentration(L-Glutamate) 0.0004 to 0.004 M, Vmax 1.731e-05 mol s^-1 g^-1, concentration(L-Glutamate) 0 to 0.001 M, Km(L-Glutamate) 0.000423 M
  L-Glutamate + (6R)-5,10-Methylene-5,6,7,8-tetrahydropteroyl-diglutamate + ATP => Phosphate + ADP + (6R)-5,10-Methylene-5,6,7,8-tetrahydropteroyl-triglutamate; rate law Substrate inhibition; pH 9.75, 37 °C; concentration((6R)-5,10-Methylene-5,6,7,8-tetrahydropteroyl-diglutamate) 1e-06 M, Ki(ATP) 0.0008 M, concentration(L-Glutamate) 0.005 M
  (6R)-5,10-Methylene-5,6,7,8-tetrahydropteroyl-diglutamate + L-Glutamate + ATP => ADP + Phosphate + (6R)-5,10-Methylene-5,6,7,8-tetrahydropteroyl-triglutamate; rate law Competitive product inhibition; pH 9.75, 37 °C; concentration(L-Glutamate) 0.005 M, concentration(ATP) 0 to 0.005 M, Ki(Phosphate) 0.0125 M, concentration((6R)-5,10-Methylene-5,6,7,8-tetrahydropteroyl-diglutamate) 1e-06 M
  ATP + (6R)-5,10-Methylene-5,6,7,8-tetrahydropteroyl-diglutamate + L-Glutamate => (6R)-5,10-Methylene-5,6,7,8-tetrahydropteroyl-triglutamate + Phosphate + ADP; inhibited by Adenosine 5-O-(3-thiotriphosphate); rate law Competitive inhibition; pH 9.75, 37 °C; concentration((6R)-5,10-Methylene-5,6,7,8-tetrahydropteroyl-diglutamate) 1e-06 M, Ki(Adenosine 5-O-(3-thiotriphosphate)) 0.000105 M, concentration(ATP) 0 to 0.005 M, concentration(L-Glutamate) 0.005 M
  L-Glutamate + (6R)-5,10-Methylene-5,6,7,8-tetrahydropteroyl-diglutamate + ATP => (6R)-5,10-Methylene-5,6,7,8-tetrahydropteroyl-triglutamate + Phosphate + ADP; rate law Ordered Ter Ter; pH 9.75, 37 °C; Km(ATP) 0.0056 M, Km((6R)-5,10-Methylene-5,6,7,8-tetrahydropteroyl-diglutamate) 2.3e-06 M, concentration(L-Glutamate) 0.005 M, concentration(ATP) 0.005 M, Ki(ATP) 0.0008 M, concentration((6R)-5,10-Methylene-5,6,7,8-tetrahydropteroyl-diglutamate) 1e-06 M, Ki((6R)-5,10-Methylene-5,6,7,8-tetrahydropteroyl-diglutamate) 1.5e-05 M, Km(L-Glutamate) 0.000423 M, Vmax 1.731e-05 to 1.875e-05 mol s^-1 g^-1